# MYBL2 (MYB proto-oncogene like 2)

Organism: Homo sapiens
Source: HTRIdb
Content: experimentally verified transcription factor binding to human genes, grouped by technique and paper

Electrophoretic Mobility Shift Assay, PMID 7655015 (1):
MYB
